Research Progress on the Effect of Epilepsy and Antiseizure Medications on PCOS Through HPO Axis
Research Progress on the Effect of Epilepsy and Antiseizure Medications on PCOS Through HPO Axis. Shuang Li, et al. Front Endocrinol (Lausanne). 2021;12:787854. PMC8726549, F3

The mechanism of insulin resistance or hyperinsulinemia caused by valproate (VPA). 1 VPA can compete with free fatty acids (FFAs) for binding to albumin to increase the availability of FFAs, which can induce insulin resistance (IR) through the insulin signaling pathway. 2 VPA elevates the level of androgen by inhibiting the B-oxidation of FFAs. 3 Obesity promotes the occurrence of IR. 4 High leptin levels are closely related to IR. 5 The reduction of adiponectin is significantly related to IR. 6 VPA hinders oxidative stress, which can influence IR through the p38 MAPK signaling pathway and reduce the expression of glucose transporter 4 (GLUT-4). 7 VPA can attenuate K-ATP channel currents, which can then regulate the membrane potential of B cells, leading to increased insulin secretion. 8 VPA can directly act on pancreatic B cells to increase insulin secretion. 9 VPA could affect the metabolism of insulin in the liver, which can bring about an increase in insulin concentrations. 10 Refers to the level of sex hormone binding globulin (SHBG), which has an impact on the level of IR by regulating the PI3K/AKT signaling pathway.

Candidate Homo sapiens genes, from OCR of the figure and alias matching: AIMP2, SHBG, PIK3CA, PIK3CB, PIK3CD, PIK3CG, PIK3R3, PIK3R4, PIK3R5, PIK3R6, PIK3R1, PIK3R2, AKT1, AKT2, AKT3, SLC2A4, CRK, MAPK14, MAPK1, GRAP2, AHSA1, POLDIP2, MAPK11, MAPK12, MAPK13, MAPK3, MAPK8, MAPK9, MAPK10
